# dnaE to ytsJ operon

Organism: Bacillus subtilis 168
Source: SubtiWiki

Genes in order:
1. dnaE (BSU_29230): lagging strand DNA polymerase III (alpha subunit)
2. ytsJ (BSU_29220): bifunctional malic/malolactic enzyme

Repressed by: lexA
